dTDP-D-desosamine (cpd08709) in ModelSEED biochemistry

formula C18H30N3O13P2, charge -1, mass 558.0

Formed in:
- 2 S-Adenosyl-L-methionine + dTDP-3-amino-3,4,6-trideoxy-D-glucose <=> 2 S-Adenosyl-homocysteine + 2 H+ + dTDP-D-desosamine (rxn04289)
Consumed in:
- dTDP-D-desosamine + L-Oleandrosyl-oleandolide <=> H+ + dTDP + Romicil (rxn04318, EC 2.4.1.-)
- dTDP-D-desosamine + 10-Deoxymethynolide <=> H+ + dTDP + YC-17 (rxn04321, EC 2.4.1.277)
- dTDP-D-desosamine + Narbonolide <=> H+ + dTDP + Narbomycin (rxn04322, EC 2.4.1.277)